EC 2.4.1.5: dextransucrase (BRENDA) (part 2 of 9)
Reaction: Sucrose + [(1->6)-alpha-D-glucosyl]n = D-fructose + [(1->6)-alpha-D-glucosyl]n+1
Substrates and products in Leuconostoc mesenteroides: dextransucrase can possibly transfer acarbose to various types of dextransucrase acceptors [Nam 2009]; sucrose + hydroquinone -> D-fructose + 4-hydroxyphenyl-alpha-D-glucopyranoside (optimum condition for 4-hydroxyphenyl-alpha-D-glucopyranoside synthesis is 450 mM hydroquinone, 215 mM sucrose, and 0.55 U/ml dextransucrase; product: NMR product identification, the product shows antioxidant nitrite- and diphenylpicryl-hydrazyl scavenging activity, to a higher extent than beta-arbutin) [Seo 2009]; measurement of liberation of D-fructose from sucrose [Purama 2009]; sucrose + [(1->6)-alpha-D-glucosyl]n -> D-fructose + [(1->6)-alpha-D-glucosyl]n+1 [Vettori 2012]; DSase can quickly proceed to elongation because the decomposition rate of the ESdex complex is very small [Nihira 2011]; sucrose + [(1->6)-alpha-D-glucosyl]n -> D-fructose + [(1->6)-alpha-D-glucosyl]n+1 (DSase-catalyzed dextran elongation) [Nihira 2011]; dextran product analysis by treatment with Penicillium dextranase and by thin layer chromatography, and by NMR spectroscopy [Kang 2013]; sucrose + D-glucose -> D-fructose + [(1->6)-alpha-D-glucosyl]n+1 (product: products determined are leucrose, isomaltose, glucosyl leucroside, isomaltotriose, isomaltosyl leucroside, and isomaltotetrose) [Kang 2013]; sucrose + isomaltose -> D-fructose + [(1->6)-alpha-D-glucosyl]n+1 (product: products determined are leucroside, glucosyl leucroside, isomaltotriose, and isomaltotetraose) [Kang 2013]; sucrose + maltose -> D-fructose + [(1->6)-alpha-D-glucosyl]n+1 (product: products determined are panose, alpha-isomaltosyl-1,6-alpha-D-glucopyranosyl-1,4-D-glucopyranose, and alpha-isomaltotriosyl-1,6-alpha-D-glucopyranosyl-1,4-D-glucopyranose) [Kang 2013]; the enzyme also catalyzes the hydrolysis of sucrose to give D-glucose and D-fructose. Leucrose (alpha-D-Glu-(1->5)-D-Fru) formation is attributed to the minor capacity of free D-fructose to act as acceptor in the dextransucrase-catalyzed reactions, formation of leucrose by action of dextransucrase is favored at high fructose concentration. Once the availability of sucrose is very limited, lactulosucrose can then act as donor substrate [Diez-Municio 2012]; sucrose + lactulose -> D-fructose + lactulosucrose (product: i.e. beta-D-Gal-(1->4)-beta-D-Fru-(2->1)-alpha-D-Glu, structure determination by NMR, overview) [Diez-Municio 2012]; sucrose + [(1->6)-alpha-D-glucosyl]n -> D-fructose + [(1->6)-alpha-D-glucosyl]n+1 (sucrose is the preferred donor substrate) [Diez-Municio 2012]
Substrates and products in Leuconostoc mesenteroides: synergistic catalytic manner of recombinant dextransucrase and Hypocrea lixii dextranase in production of isomalto-oligosaccharides, produced by sucrose conversion and dextran hydrolysis, molecular weight change of dextrans, overview. High sucrose concentrations in the dextransucrase and dextranase system lead to accumulation of oligodextrans with molecular weights below 15 kDa. Combined usage of recombinant dextransucrase and Hypocrea lixii dextranase produces isomalto-oligosaccharides with a degree of polymerization of 2-10 [Zhang 2013]; dextran production by dextransucrase over time at pH 7.0, 30°C, overview [Ghai 2015]; sucrose + dextran -> D-fructose + elongated dextran [Ghai 2015]; sucrose -> D-fructose + dextran (the produced dextran has a molecular size of 800-1000 kDa) [Florez Guzman 2018]; sucrose + stevioside -> 13-O-beta-sophorosyl-19-O-beta-isomaltosyl-steviol + 13-O-(beta-(1->6) glucosyl)-beta-glucosylsophorosyl-19-O-beta-isomaltosyl-steviol + 13-O-beta-sophorosyl-19-O-beta-isomaltotriosyl-steviol [Son 2020]; sucrose + maltose -> D-fructose + ? [Wang 2017]; sucrose + chlorogenic acid -> D-fructose + chlorogenic acid-4'-O-alpha-D-glucopyranoside (production yield of chlorogenic acid-4'-O-alpha-D-glucopyranoside is 44.0% or 141 mM as determined by response surface methodology) [Nam 2017a]; sucrose -> D-fructose + ? (a dextransucrase efficient in synthesizing oligosaccharides is designed. The truncation mutant DSR-S1-DELTAA (residues 1-3087 bp) by deleting the 1494 bp fragment of the C-terminal.The mutant enzyme (MW: 110 kDa) loses activity, when sucrose is used as only substrate. After adding an acceptor, DSR-S1-DELTAA is fully activated but with heavily impaired polysaccharide synthesis ability. The enzyme produces a large amount of oligosaccharides. DSR-S1-DELTAA shows transglycosylation for synthesizing more oligosaccharides of lower degree of polymerization (DP) with different acceptors, and it also improves the selection range of dextransucrase acceptor response to acceptors. The enzyme can be applied in glycodiversifcation studies) [Li 2017]; sucrose + cellobiose -> D-fructose + ? (a dextransucrase efficient in synthesizing oligosaccharides is designed. The truncation mutant DSR-S1-DELTAA (residues 1-3087 bp) by deleting the 1494 bp fragment of the C-terminal.The mutant enzyme (MW: 110 kDa) loses activity, when sucrose is used as only substrate. After adding an acceptor, DSR-S1-DELTAA is fully activated but with heavily impaired polysaccharide synthesis ability. The enzyme produces a large amount of oligosaccharides. DSR-S1-DELTAA shows transglycosylation for synthesizing more oligosaccharides of lower degree of polymerization (DP) with different acceptors, and it also improves the selection range of dextransucrase acceptor response to acceptors. The enzyme can be applied in glycodiversifcation studies) [Li 2017]
Substrates and products in Leuconostoc mesenteroides: sucrose + maltose -> D-fructose + ? (a dextransucrase efficient in synthesizing oligosaccharides is designed. The truncation mutant DSR-S1-DELTAA (residues 1-3087 bp) by deleting the 1494 bp fragment of the C-terminal.The mutant enzyme (MW: 110 kDa) loses activity, when sucrose is used as only substrate. After adding an acceptor, DSR-S1-DELTAA is fully activated but with heavily impaired polysaccharide synthesis ability. The enzyme produces a large amount of oligosaccharides. DSR-S1-DELTAA shows transglycosylation for synthesizing more oligosaccharides of lower degree of polymerization (DP) with different acceptors, and it also improves the selection range of dextransucrase acceptor response to acceptors. The enzyme can be applied in glycodiversifcation studies) [Li 2017]; sucrose + raffinose -> D-fructose + ? (a dextransucrase efficient in synthesizing oligosaccharides is designed. The truncation mutant DSR-S1-DELTAA (residues 1-3087 bp) by deleting the 1494 bp fragment of the C-terminal.The mutant enzyme (MW: 110 kDa) loses activity, when sucrose is used as only substrate. After adding an acceptor, DSR-S1-DELTAA is fully activated but with heavily impaired polysaccharide synthesis ability. The enzyme produces a large amount of oligosaccharides. DSR-S1-DELTAA shows transglycosylation for synthesizing more oligosaccharides of lower degree of polymerization (DP) with different acceptors, and it also improves the selection range of dextransucrase acceptor response to acceptors. The enzyme can be applied in glycodiversifcation studies) [Li 2017]; sucrose + stachyose tetrahydrate -> D-fructose + ? (a dextransucrase efficient in synthesizing oligosaccharides is designed. The truncation mutant DSR-S1-DELTAA (residues 1-3087 bp) by deleting the 1494 bp fragment of the C-terminal.The mutant enzyme (MW: 110 kDa) loses activity, when sucrose is used as only substrate. After adding an acceptor, DSR-S1-DELTAA is fully activated but with heavily impaired polysaccharide synthesis ability. The enzyme produces a large amount of oligosaccharides. DSR-S1-DELTAA shows transglycosylation for synthesizing more oligosaccharides of lower degree of polymerization (DP) with different acceptors, and it also improves the selection range of dextransucrase acceptor response to acceptors. The enzyme can be applied in glycodiversifcation studies) [Li 2017]; sucrose + caffeic acid -> D-fructose + caffeic acid-3-O-alpha-D-glucopyranoside [Nam 2017b]
Substrates and products in Leuconostoc mesenteroides: sucrose -> D-fructose + dextran [Lan 2020]
Metals and ions in Leuconostoc mesenteroides: Ca2+ (restores activity after EDTA treatment) [Rhee 1991]; Ca2+ (activation below 1 mM) [Miller 1986b]; Ca2+ (1 mM, slight activation) [Kobayashi 1980]; Ca2+ (stimulates activity of enzyme N) [Kobayashi 1976]; Co2+ (1 mM, stimulates activity of enzyme N, enzyme I is inhibited) [Kobayashi 1976]; Fe2+ (1 mM, stimulates activity of enzyme N) [Kobayashi 1976]; Mg2+ (1 mM, stimulates activity of enzyme N) [Kobayashi 1976]; 2 enzyme forms: I and N, enzyme I is gradually converted into enzyme N upon ageing, conversion is stimulated in the presence of NaCl [Kobayashi 1976]; Ca2+ (activates) [Kobayashi 1986b, Zhang 2009a, Nam 2009, Diez-Municio 2012]; Co2+ (1 mM slight activation of enzyme I and II) [Kobayashi 1975]; Ca2+ (low levels required for activity) [Naessens 2005]; Ca2+ [Eom 2007, Kim 2009a]; Co2+ (slightly activates the native and the recombinant enzyme) [Yalin 2008]; Mn2+ (activates the native and the recombinant enzyme) [Yalin 2008]; the enzyme is not or poorly affected by Ca2+, K+, and pepstatin [Yalin 2008]; DSRBCB4 activity is not affected by Mg2+, K+, or Na+ [Kang 2008]; Fe2+ activates by 20.7% at 2 mM [Kim 2009b]; K+ activates by 13.6% at 2 mM [Kim 2009b]; Li+ activates by 15.8% at 2 mM [Kim 2009b]; Ni2+ activates by 7% at 2 mM [Kim 2009b]; Ca2+ (increases the enzyme activity in the fermentation culture 2fold at 0.005% CaCl2, and increases the enzyme stability to up to 120 days) [Qader 2008]; FeSO4 inhibits 26.5% at 0.1 mM, but activates 39.5% at 0.05 mM [Zhang 2009b]; MgSO4 activates 115.6% at 0.1 mM, 20% at 0.05 mM [Zhang 2009b]; MnSO4 activates 68% at 0.1 mM, but inhibits at 0.05 mM by 26% [Zhang 2009b]; NaCl activates 11% at 0.1 mM [Zhang 2009b]; CaCl2 (activates slightly by 8% at 1 mM) [Purama 2010]; CoCl2 (activates 22% at 4 mM) [Purama 2010]; MgCl2 (activates slightly by 6% at 1 mM) [Purama 2010]; Ca2+ (enhances activity) [Nihira 2011]; Ca2+ (required) [Kang 2013, Irague 2013, Ghai 2015]; K+ (2 mM, 27% increase in activity) [Florez Guzman 2018]; Mg2+ (2 mM, 37% increase in activity) [Florez Guzman 2018]
Activators (+) in Leuconostoc mesenteroides: Dextrans (stimulation) [Kobayashi 1980]; Dextrans (activity of enzyme N is more effectively stimulated than enzyme I) [Kobayashi 1976]; Dextrans (stimulates reducing sugar production 1.3fold and dextran synthesis 9.6fold) [Kobayashi 1986b]; methyl-alpha-D-glucoside (50 mM, activates release of D-fructose, sucrase activity, inhibits synthesis of dextran, transferase activity) [Kobayashi 1986b]; Dextrans (addition of the B-1299 water-soluble dextan stimulates activity of enzyme I, no effect on activity of enzyme II) [Kobayashi 1975]; Dextrans (addition of 0.5% exogenous dextran activates B-1416 enzyme 4.35fold, B-1375 enzyme is activated 2.76fold) [Yokoyama 1985]; citrate buffer at 0.3 M results in highest activity of wild-type and mutant strains, overview [Siddiqui 2013]; ultrasound treatment significantly increases dextransucrase activity. The optimal ultrasound conditions are an ultrasound intensity of 1.8 W/cm3 and ultrasound time of 3 min, resulting in the dextransucrase activity increasing by 27.6% [Lan 2020]
Inhibitors (-) in Leuconostoc mesenteroides: EDTA (restored by Ca2+) [Rhee 1991]; 6-Deoxy-6-fluoro-alpha-D-glucopyranoside (very weak, noncompetitive) [Tanriseven 1992]; 6-Deoxysucrose [Tanriseven 1992]; methyl 6-deoxy-6-fluoro-alpha-D-glucopyranoside (very weak, noncompetitive) [Tanriseven 1992]; methyl 6-deoxy-alpha-D-glucopyranoside (weak competitive) [Tanriseven 1992]; methyl alpha-D-glucopyranoside [Tanriseven 1992]; methyl-alpha-D-glucoside (weak competitive) [Tanriseven 1992]; Methyl-deoxy-alpha-D-glucopyranoside (weak, competitive) [Tanriseven 1992]; Ca2+ (weak competitive inhibition above 1 mM) [Miller 1986b]; Ba2+ [Miller 1986c]; Co2+ (inhibition by binding to 2 types of metal ion sites, one type consists of a single site and has a low apparent affinity to Ca2+, at the remaining site(s), Ca2+ has a much higher apparent affinity than Zn2+, Ni2+ or Co2+ and prevents inhibition by these metal ions) [Miller 1986c]; Mg2+ [Miller 1986c]; Mn2+ [Miller 1986c, Kobayashi 1980, Majumder 2007]; Ni2+ (inhibition by binding to 2 types of metal ion sites, one type consists of a single site and has a low apparent affinity to Ca2+, at the remaining site(s), Ca2+ has a much higher apparent affinity than Zn2+, Ni2+ or Co2+ and prevents inhibition by these metal ions) [Miller 1986c]; Sr2+ [Miller 1986c]; Tris (competitive with sucrose) [Miller 1986c]; Zn2+ (inhibition by binding to 2 types of metal ion sites, one type consists of a single site and has a low apparent affinity to Ca2+, at the remaining site(s), Ca2+ has a much higher apparent affinity than Zn2+, Ni2+ or Co2+ and prevents inhibition by these metal ions) [Miller 1986c]; 6'-Amino-6'-deoxysucrose (competitive) [Kobayashi 1986a]; D-gluconic acid [Kobayashi 1986a]; D-glucono-1,5-lactone (competitive) [Kobayashi 1986a]; D-glucuronic acid (reduced, noncompetitive) [Kobayashi 1986a]; EDTA (noncompetitive) [Kobayashi 1986a]; maltose [Kobayashi 1986a, Kitaoka 1999]; methyl 6-amino-6-deoxyglucoside (competitive) [Kobayashi 1986a]; methyl-alpha-D-glucoside (competitive) [Kobayashi 1986a]; N-Methyl-D-glucamine (competitive) [Kobayashi 1986a]; Nojirimycin (noncompetitive) [Kobayashi 1986a]; 2-deoxy-2-fluoro-alpha-D-glucopyranosyl fluoride (competitive) [Michiels 1991]; 3-Deoxy-3-fluoro-alpha-D-glucopyranosyl fluoride (competitive) [Michiels 1991]; 3-deoxy-3-thio-alpha-D-glucopyranosyl fluoride (competitive) [Michiels 1991]; alpha-D-glucopyranosyl fluoride [Michiels 1991]; Cu2+ [Kobayashi 1980, Majumder 2007, Kang 2008]
Inhibitors (-) in Leuconostoc mesenteroides: EDTA (addition of Ca2+ or Co2+ restores activity; addition of dextran partially protects) [Kobayashi 1980]; Fe2+ [Kobayashi 1980, Kang 2008]; Fe3+ [Kobayashi 1980, Majumder 2007]; phenylmercuric acetate [Kobayashi 1980, Kobayashi 1976]; Ca2+ (1 mM, stimulates activity of enzyme N, enzyme I is inhibited) [Kobayashi 1976]; Co2+ (1 mM, stimulates activity of enzyme N, enzyme I is inhibited) [Kobayashi 1976]; EDTA (enzyme I not affected, enzyme N inhibited, inhibition overcome by Ca2+) [Kobayashi 1976]; Fe2+ (1 mM, stimulates activity of enzyme N, enzyme I is inhibited) [Kobayashi 1976]; Guanidine-HCl (0.025 M, 65% inhibition of enzyme N, no effect on enzyme I) [Kobayashi 1976]; Mg2+ (1 mM, stimulates activity of enzyme N, enzyme I is inhibited) [Kobayashi 1976]; Mn2+ (enzyme I and N, strong inhibition) [Kobayashi 1976]; SDS [Kobayashi 1976]; Urea (0.25 M, enzyme N completely inactivated, enzyme I retains 60% of its activity) [Kobayashi 1976]; EDTA [Kobayashi 1986b, Kang 2008]; methyl-alpha-D-glucoside (50 mM, activates release of D-fructose (sucrase activity), inhibits synthesis of dextran (transferase activity)) [Kobayashi 1986b]; EDTA (no effect) [Kobayashi 1975]; Fe3+ (enzyme I) [Kobayashi 1975]; Guanidine-HCl (0.05 M, 60% inhibition) [Kobayashi 1975]; Mn2+ (enzyme I and II) [Kobayashi 1975]; phenylmercuric acetate (1.0 mM, strong inhibition) [Kobayashi 1975]; SDS (1.0 mM, strong inhibition) [Kobayashi 1975]; Urea (enzyme I loses 50% of its activity at 2.4 M urea, enzyme II is inhibited to 50% by 1.7 M urea) [Kobayashi 1975]; o-phthalaldehyde (inactivation follows pseudo-first order reaction, sucrose and glucose protect) [Goyal 1998]; sucrose (the 155000 Da enzyme form is more sensitive to substrate inhibition than the 170000 Da precursor form) [Argueello-Morales 2005]; 2,4,6-trinitrobenzene-sulphonic acid (inactivation) [Majumder 2007]; diethyldicarbonate [Majumder 2007]; EDTA (inactivation, reversible by Ca2+) [Majumder 2007]; o-phthalaldehyde (inactivation) [Majumder 2007]; pyridoxal-5'-phosphate (inactivation) [Majumder 2007]; Al3+ (strongly inhibits the native and the recombinant enzyme) [Yalin 2008]; Cu2+ (strongly inhibits the native and the recombinant enzyme) [Yalin 2008]; EDTA (inhibits the native and the recombinant enzyme) [Yalin 2008]; Fe2+ (slightly inhibits the native, but not the recombinant enzyme) [Yalin 2008]; Mg2+ (slightly inhibits the native, but not the recombinant enzyme) [Yalin 2008]; Na+ (slightly inhibits the native, but not the recombinant enzyme) [Yalin 2008]
Inhibitors (-) in Leuconostoc mesenteroides: Ni2+ (slightly inhibits the native and the recombinant enzyme) [Yalin 2008]; SDS (inhibits the native and the recombinant enzyme) [Yalin 2008]; Zn2+ (slightly inhibits the native and the recombinant enzyme) [Yalin 2008]; Hg2+ [Kang 2008]; Zn2+ [Kang 2008]; Ag+ 99% inhibition at 2 mM [Kim 2009b]; Ba2+ 10% inhibition at 2 mM [Kim 2009b]; Cd2+ 23% inhibition at 2 mM [Kim 2009b]; Co2+ 14% inhibition at 2 mM [Kim 2009b]; Cu2+ 65.5% inhibition at 2 mM [Kim 2009b]; Hg2+ complete inhibition at 2 mM [Kim 2009b]; Mg2+ 5.7% inhibition at 2 mM [Kim 2009b]; Mn2+ 41% inhibition at 2 mM [Kim 2009b]; Rb+ 56% inhibition at 2 mM [Kim 2009b]; Sn2+ 34% inhibition at 2 mM [Kim 2009b]; Zn2+ 47% inhibition at 2 mM [Kim 2009b]; 1'-beta-D-fructofuranosyl alpha-acarbose (strong inhibition) [Nam 2009]; acarbose (strong inhibition) [Nam 2009]; CaCl2 inhibits at 0.1 mM by 64% [Zhang 2009b]; FeSO4 inhibits 26.5% at 0.1 mM, but activates 39.5% at 0.05 mM [Zhang 2009b]; MnSO4 activates 68% at 0.1 mM, but inhibits at 0.05 mM by 26% [Zhang 2009b]; ZnSO4 inhibits 27% at 0.05 mM and 24.5% at 0.1 mM [Zhang 2009b]; EDTA (50% inhibition at 1 mM) [Purama 2010]; Glutaraldehyde (does not support enzyme stability, but inhibits the enzyme activity) [Purama 2010]; Urea (denatures the enzyme and causes 45%, 90% and 98% loss of activity within 30 min when treated at 1 M, 3 M, and 5 M concentration, respectively) [Purama 2010]; barium chloride (64.29% inhibition of transferase activity at 10 mM; 64.86% inhibition of transferase activity at 10 mM; 70.27% inhibition of transferase activity at 10 mM) [Ghai 2015]; EDTA (32.43% inhibition of transferase activity at 20 mM; 37.84% inhibition of transferase activity at 20 mM; 40.48% inhibition of transferase activity at 20 mM) [Ghai 2015]; manganese chloride (54.05% inhibition of transferase activity at 100 mM; 59.46% inhibition of transferase activity at 100 mM; 64.29% inhibition of transferase activity at 100 mM) [Ghai 2015]; the compounds also inhibit the sucrase activity, overview; the compounds also inhibit the sucrase activity, overview; the compounds also inhibit the sucrase activity, overview [Ghai 2015]; potassium chloride (30.81% inhibition of transferase activity at 100 mM; 33.33% inhibition of transferase activity at 100 mM; 35.13% inhibition of transferase activity at 100 mM) [Ghai 2015]; sodium lauryl sulfate (51.35% inhibition of transferase activity at 100 mM; 51.35% inhibition of transferase activity at 100 mM; 52.38% inhibition of transferase activity at 100 mM) [Ghai 2015]
Inhibitors (-) in Leuconostoc mesenteroides: sodium metasilicate (29.73% inhibition of transferase activity at 100 mM; 35.05% inhibition of transferase activity at 100 mM; 37.84% inhibition of transferase activity at 100 mM) [Ghai 2015]; Al3+ (2 mM, 99% inhibition) [Florez Guzman 2018]; Fe3+ (2 mM, 97% inhibition) [Florez Guzman 2018]; sucrose (substrate inhibition at concentrations over 584 mM sucrose) [Florez Guzman 2018]
Ki in Leuconostoc mesenteroides: 1.6 mM for 6-Deoxysucrose [Tanriseven 1992]; 97 mM for methyl alpha-D-glucopyranoside [Tanriseven 1992]; 267 mM for methyl 6-deoxy-alpha-D-glucopyranoside [Tanriseven 1992]; 400 mM for methyl 6-deoxy-6-fluoro-alpha-D-glucopyranoside [Tanriseven 1992]; 4.2 mM for Ni2+ [Miller 1986c]; 12.2 mM for Tris [Miller 1986c]; 0.2 mM for EDTA (sucrose concentration 1.2-4.9 mM) [Kobayashi 1986a]; 1.1 mM for EDTA (sucrose concentration 12.2-97.4 mM) [Kobayashi 1986a]; 1.5 mM for Nojirimycin (sucrose concentration 12.2-97.4 mM) [Kobayashi 1986a]; 6.3 mM for D-gluconic acid (sucrose concentration 1.2-4.9 mM) [Kobayashi 1986a]; 6.6 mM for 6'-Amino-6'-deoxysucrose (sucrose concentration 12.2-97.4 mM) [Kobayashi 1986a]; 7.5 mM for D-gluconic acid (sucrose concentration 12.2-97.4 mM) [Kobayashi 1986a]; 9.4 mM for glucono-delta-lactone (sucrose concentration 12.2-97.4 mM) [Kobayashi 1986a]; 9.5 mM for glucuronic acid (sucrose concentration 1.2-4.9 mM) [Kobayashi 1986a]; 12 mM for methyl-alpha-D-glucoside (sucrose concentration 12.2-97.4 mM) [Kobayashi 1986a]; 13.9 mM for glucuronic acid (sucrose concentration 12.2-97.4 mM) [Kobayashi 1986a]; 18 mM for 6'-Amino-6'-deoxysucrose (sucrose concentration 1.2-4.9 mM) [Kobayashi 1986a]; 27.3 mM for Methyl-6-amino-6-deoxyglucoside (sucrose concentration 1.2-4.9 mM) [Kobayashi 1986a]; 30 mM for N-Methyl-D-glucamine (sucrose concentration 12.2-97.4 mM) [Kobayashi 1986a]; 68.3 mM for N-Methyl-D-glucamine (sucrose concentration 1.2-4.9 mM) [Kobayashi 1986a]; 36 mM for alpha-D-glucopyranosyl fluoride [Michiels 1991]; 53 mM for 3-deoxy-3-thio-alpha-D-glucopyranosyl fluoride [Michiels 1991]; 63 mM for 2-deoxy-2-fluoro-alpha-D-glucopyranosyl fluoride [Michiels 1991]; 93 mM for 3-Deoxy-3-fluoro-alpha-D-glucopyranosyl fluoride [Michiels 1991]; 1.35 mM for 1'-beta-D-fructofuranosyl alpha-acarbose [Nam 2009]
KM in Leuconostoc mesenteroides: 12-16 mM for sucrose [Miller 1986a]; 11.2 mM for sucrose [Michiels 1991]; 26 mM for alpha-D-glucopyranosyl fluoride [Michiels 1991]; effect of temperature on KM-value [Kobayashi 1976]; 10.7 mM for sucrose (enzyme I) [Kobayashi 1975]; 26 mM for sucrose [Monchois 1997]; Km for dextran T-500 is 1.57 mg/ml in glucosyl transfer from dextran T-500 to maltose. The Km-value for dextran T-500 is 0.019 mg/ml in hydrolysis of dextran T-500 [Kitaoka 1999]; 13.1 mM for sucrose (glucosyl transfer from sucrose to maltose) [Kitaoka 1999]; 13.2 mM for sucrose (synthesis of dextran) [Kitaoka 1999]; 29 mM for sucrose (30°C, pH 5.2, 170000 Da precursor) [Argueello-Morales 2005]; 34 mM for sucrose (30°C, pH 5.2, 155000 Da enzyme form) [Argueello-Morales 2005]; kinetic modeling of fed-batch isomaltose production in a bi-enzymic system with immobolized enzymes, overview [Erhardt 2008a]; 18 mM for sucrose (pH 5.2, 28°C, recombinant mutant DRN1) [Nam 2008]; 48 mM for sucrose (pH 5.2, 28°C, recombinant mutant DRN3) [Nam 2008]; 79 mM for sucrose (pH 5.2, 28°C, recombinant mutant DRN4) [Nam 2008]; 83 mM for sucrose (pH 5.2, 28°C, recombinant mutant DRN2) [Nam 2008]; 88 mM for sucrose (pH 5.2, 28°C, recombinant wild-type enzyme) [Nam 2008]; 2 mM for sucrose (30°C) [Majumder 2007]; kinetic analysis of the low-molecular-weight products D-glucose, D-fructose, leucrose and isomaltodextrins formed during the synthesis of dextran by B-512FMC dextransucrase, overview [Robyt 2008]; 189 mM for 1'-beta-D-fructofuranosyl alpha-acarbose [Nam 2009]; 77.09 mM for sucrose (partially purified wild-type enzyme, pH 4.5, 30°C) [Siddiqui 2013]; 101.7 mM for sucrose (partially purified mutant enzyme, pH 5.0, 35°C) [Siddiqui 2013]; enzyme deactivation follows fi rst order rate kinetics [Purama 2010]; DSase has a high affinity for dextran as first substrate with Kd of 18 nM, kinetic analysis of 27 MHz quartz crystal microbalance, QCM, plate-immobilized enzyme, overview [Nihira 2011]; 3 mM for sucrose (enzyme in bulk solution, pH 5.2, 25°C) [Nihira 2011]; 3.4 mM for sucrose (dextran-QCM-immobilized enzyme, pH 5.2, 25°C) [Nihira 2011]; 7.2 mM for sucrose (directly QCM-immobilized enzyme, pH 5.2, 25°C) [Nihira 2011]; 1.5 mM for sucrose (pH 5.2, 25°C, recombinant mutant F353W) [Irague 2013]; 3.9 mM for sucrose (pH 5.2, 25°C, recombinant mutant S512C) [Irague 2013]; 5.3 mM for sucrose (pH 5.2, 25°C, recombinant mutant D460A/H463S/T464L) [Irague 2013]; 6.9 mM for sucrose (pH 5.2, 25°C, recombinant mutant H463R/T464V/S512T) [Irague 2013]
KM in Leuconostoc mesenteroides: 15.5 mM for sucrose (pH 5.2, 25°C, recombinant mutant D460M/H463Y/T464M/S512C) [Irague 2013]; 15.5 mM for sucrose (pH 5.2, 25°C, recombinant mutant H463R/T464D/S512T) [Irague 2013]; 115.8 mM for sucrose (pH 5.2, 25°C, recombinant mutant F353T) [Irague 2013]; 17.8 mM for Dextran (pH 5.5, 45°C, isozyme DS-II, low dextran substrate concentration) [Ghai 2015]; 18.8 mM for Dextran (pH 5.5, 45°C, isozyme DS-I, low dextran substrate concentration) [Ghai 2015]; 28.57 mM for Dextran (pH 5.5, 45°C, isozyme DS-III, low dextran substrate concentration) [Ghai 2015]; 57.14 mM for Dextran (pH 5.5, 45°C, isozyme DS-I, high dextran substrate concentration) [Ghai 2015]; 108 mM for sucrose (pH 5.5, 45°C, isozyme DS-III) [Ghai 2015]; 206.3 mM for sucrose (pH 5.5, 45°C, isozyme DS-I) [Ghai 2015]; 256.4 mM for Dextran (pH 5.5, 45°C, isozyme DS-II, high dextran substrate concentration) [Ghai 2015]; 416.7 mM for Dextran (pH 5.5, 45°C, isozyme DS-III, high dextran substrate concentration) [Ghai 2015]; 492.5 mM for sucrose (pH 5.5, 45°C, isozyme DS-II) [Ghai 2015]; 584 mM for sucrose (pH 5, 30°C) [Florez Guzman 2018]; kinetics analysis of continuously truncated enzymes with sucrose and maltose as the substrate [Wang 2017]; 11.99 mM for sucrose (25°C, pH 5.4, ultrasound-treated enzyme) [Lan 2020]; 12.29 mM for sucrose (25°C, pH 5.4, untreated enzyme) [Lan 2020]
kcat in Leuconostoc mesenteroides: 0.085 s-1 for Dextran (hydrolysis of D-glucose from the non-reducing ends of dextran chains) [Kitaoka 1999]; 3.2 s-1 for Dextran (transfer of D-glucose from the non-reducing ends of dextran chains to maltose) [Kitaoka 1999]; 641 s-1 for sucrose (synthesis of dextran from sucrose) [Kitaoka 1999]; 1070 s-1 for sucrose (transfer of D-glucose from sucrose to maltose) [Kitaoka 1999]; 0.4 s-1 for sucrose (pH 5.2, 28°C, recombinant mutant DRN4) [Nam 2008]; 0.6 s-1 for sucrose (pH 5.2, 28°C, recombinant mutant DRN2) [Nam 2008]; 1.8 s-1 for sucrose (pH 5.2, 28°C, recombinant wild-type enzyme) [Nam 2008]; 2.4 s-1 for sucrose (pH 5.2, 28°C, recombinant mutant DRN1) [Nam 2008]; 2.8 s-1 for sucrose (pH 5.2, 28°C, recombinant mutant DRN3) [Nam 2008]; 3.1 s-1 for sucrose (directly QCM-immobilized enzyme, pH 5.2, 25°C) [Nihira 2011]; 3.5 s-1 for sucrose (dextran-QCM-immobilized enzyme, pH 5.2, 25°C) [Nihira 2011]; 38.2 s-1 for sucrose (pH 5.2, 25°C, recombinant mutant D460M/H463Y/T464M/S512C) [Irague 2013]; 43.9 s-1 for sucrose (pH 5.2, 25°C, recombinant mutant D460A/H463S/T464L) [Irague 2013]; 86 s-1 for sucrose (pH 5.2, 25°C, recombinant mutant F353W) [Irague 2013]; 172.1 s-1 for sucrose (pH 5.2, 25°C, recombinant mutant H463R/T464D/S512T) [Irague 2013]; 207.1 s-1 for sucrose (pH 5.2, 25°C, recombinant mutant S512C) [Irague 2013]; 338.8 s-1 for sucrose (pH 5.2, 25°C, recombinant mutant F353T) [Irague 2013]; 610.2 s-1 for sucrose (pH 5.2, 25°C, recombinant mutant H463R/T464V/S512T) [Irague 2013]; kinetics analysis of continuously truncated enzymes with sucrose and maltose as the substrate [Wang 2017]

References:
[Rhee 1991] Rhee, S.H.; Lee, C.H. Properties of dextransucrase from Leuconostoc mesenteroides (1991), J. Microbiol. Biotechnol., 1, 176-181.
[Tanriseven 1992] Tanriseven, A.; Robyt, J.F. Inhibition of dextran synthesis by acceptor reactions of dextransucrase, and the demonstration of a separate acceptor (1992), Carbohydr. Res., 225, 321-329.
[Miller 1986a] Miller, A.W.; Eklund, S.H.; Robyt, J.F. Milligram to gram scale purification and characterization of dextransucrase from Leuconostoc mesenteroides NRRL B-512F (1986), Carbohydr. Res., 147, 119-133.
[Miller 1986b] Miller, A.W.; Robyt, J.F. Activation and inhibition of dextransucrase by calcium (1986), Biochim. Biophys. Acta, 880, 32-39.
[Miller 1986c] Miller, A.W.; Robyt, J.F. Inhibition of dextransucrase by Zn2+, Ni2+, Co2+, and Tris(hydroxymethyl)aminomethane (Tris) (1986), Arch. Biochem. Biophys., 248, 579-586.
[Kobayashi 1986a] Kobayashi, M.; Yokoyama, I.; Matsuda, K. Substrate binding sites of Leuconostoc dextransucrase evaluated by inhibition kinetics (1986), Agric. Biol. Chem., 50, 2585-2590.
[Michiels 1991] Michiels, A.G.; Wang, A.Y.; Clark, D.S.; Blanch, H.W. Inhibition of dextransucrase by alpha-D-glucose derivatives (1991), Appl. Biochem. Biotechnol., 31, 237-246.
[Kobayashi 1980] Kobayashi, M.; Matsuda, K. Characterization of the multiple forms and main component of dextransucrase from Leuconostoc mesenteroides NRRL B-512F (1980), Biochim. Biophys. Acta, 614, 46-62.
[Kobayashi 1976] Kobayashi, M.; Matsuda, K. Purification and properties of the extracellular dextransucrase from Leuconostoc mesenteroides NRRL B-1299 (1976), J. Biochem., 79, 1301-1308.
[Kobayashi 1986b] Kobayashi, M.; Mihara, K.; Matsuda, K. Dextransucrase from Leuconostoc mesenteroides NRRL B-512F: Characterization of the enzyme bound to Sephadex gel (1986), Agric. Biol. Chem., 50, 551-556.
[Kobayashi 1975] Kobayashi, M.; Matsuda, K. Purification and characterization of two activities of the intracellular dextransucrase from Leuconostoc mesenteroides NRRL B-1299 (1975), Biochim. Biophys. Acta, 397, 69-79.
[Yokoyama 1985] Yokoyama, I.; Kobayashi, M.; Matsuda, K. Purification of the dimeric form of dextransucrase from Leuconostoc mesenteroides strains NRRL B-146 and B-1375 (1985), Agric. Biol. Chem., 49, 1385-1391.
[Monchois 1997] Monchois, V.; Remaud-Simeon, M.; Russell, R.R.B.; Monsan, P.; Willemot, R.M. Characterization of Leuconostoc mesenteroides NRRL B-512F dextransucrase (DSRS) and identification of amino-acid residues playing a key role in enzyme activity (1997), Appl. Microbiol. Biotechnol., 48, 465-472.
[Goyal 1998] Goyal, A.; Katiyar, S.S. Studies on the inactivation of Leuconostoc mesenteroides NRRL B-512F dextransucrase by o-phthalaldehyde: evidence for the presence of an essential lysine residue at the active site (1998), J. Enzyme Inhib., 13, 147-160.
[Kitaoka 1999] Kitaoka, M.; Robyt, J.F. Mechanism of the action of Leuconostoc mesenteroides B-512FMC dextransucrase: kinetics of the transfer of D-glucose to maltose and the effects of enzyme and substrate concentrations (1999), Carbohydr. Res., 320, 183-191.
[Argueello-Morales 2005] Argueello-Morales, M.; Sanchez-Gonzalez, M.; Canedo, M.; Quirasco, M.; Farres, A.; Lopez-Munguia, A. Proteolytic modification of Leuconostoc mesenteroides B-512F dextransucrase (2005), Antonie van Leeuwenhoek, 87, 131-141.
[Naessens 2005] Naessens, M.; Cerdobbel, A.; Soetaert, W.; Vandamme, E.J. Leuconostoc dextransucrase and dextran: Production, properties and applications (2005), J. Chem. Technol. Biotechnol., 80, 845-860.
[Erhardt 2008a] Erhardt, F.A.; Kuegler, J.; Chakravarthula, R.R.; Joerdening, H.J. Co-Immobilization of dextransucrase and dextranase for the facilitated synthesis of isomalto-oligosaccharides: Preparation, characterization and modeling (2008), Biotechnol. Bioeng., 100, 673-683.
[Nam 2008] Nam, S.H.; Ko, E.A.; Jang, S.S.; Kim, d.o..W.; Kim, S.Y.; Hwang, D.S.; Kim, D. Maximization of dextransucrase activity expressed in E. coli by mutation and its functional characterization (2008), Biotechnol. Lett., 30, 135-143.
[Majumder 2007] Majumder, A.; Purama, R.K.; Goyal, A. An overview of purification methods of glycoside hydrolase family 70 dextransucrase (2007), Indian J. Microbiol., 47, 197-206.
[Eom 2007] Eom, H.J.; Seo, D.M.; Han, N.S. Selection of psychrotrophic Leuconostoc spp. producing highly active dextransucrase from lactate fermented vegetables (2007), Int. J. Food Microbiol., 117, 61-67.
[Yalin 2008] Yalin, Y.; Jin, L.; Jianhua, W.; Da, T.; Zigang, T. Expression and characterization of dextransucrase gene dsrX from Leuconostoc mesenteroides in Escherichia coli (2008), J. Biotechnol., 133, 505-512.
[Kang 2008] Kang, H.K.; Kim, Y.M.; Kim, D.M. Functional, genetic, and bioinformatic characterization of dextransucrase (DSRBCB4) gene in Leuconostoc mesenteroides B-1299CB4 (2008), J. Microbiol. Biotechnol., 18, 1050-1058.
[Zhang 2009a] Zhang, H.; Wang, Y.; Hu, X.; Zhu, H.; Wei, Z. Effect of different culture conditions for dextransucrase production in Escherichia coli using lactose as inducer (2009), Afr. J. Biotechnol., 8, 1577-1582.
[Kim 2009a] Kim, Y.M.; Kim, B.H.; Ahn, J.S.; Kim, G.E.; Jin, S.D.; Nguyen, T.H.; Kim, D. Enzymatic synthesis of alkyl glucosides using Leuconostoc mesenteroides dextransucrase (2009), Biotechnol. Lett., 31, 1433-1438.
[Robyt 2008] Robyt, J.F.; Yoon, S.H.; Mukerjea, R. Dextransucrase and the mechanism for dextran biosynthesis (2008), Carbohydr. Res., 343, 3039-3048.
[Kim 2009b] Kim, Y.; Seo, M.; Kang, H.; Atsuo, K.; Kim, D. Construction of a fusion enzyme of dextransucrase and dextranase: application for one-step synthesis of isomalto-oligosaccharides (2009), Enzyme Microb. Technol., 44, 159-164.
[Nam 2009] Nam, S.; Moon, Y.; Kang, J.; Kim, Y.; Robyt, J.; Kim, D. Synthesis, structural analysis and application of novel acarbose-fructoside using levansucrase (2009), Enzyme Microb. Technol., 45, 247-252.
[Seo 2009] Seo, E.; Kang, J.; Lee, J.; Kim, G.; Kim, G.; Kim, D. Synthesis and characterization of hydroquinone glucoside using Leuconostoc mesenteroides dextransucrase (2009), Enzyme Microb. Technol., 45, 355-360.
[Qader 2008] Qader, S.; Aman, A.; Bano, S.; Syed, N.; Azhar, A. Role of calcium ions and temperature on dextransucrase production (2008), Indian J. Biotechnol., 7, 404-406.
[Zhang 2009b] Zhang, H.; Mao, X.; Wang, Y.; Hu, X. Optimization of culture conditions for high-level expression of dextransucrase in Escherichia coli (2009), J. Food Agric. Environ., 7, 75-78.
[Purama 2009] Purama, R.; Goyal, A. Optimization of conditions of Leuconostoc mesenteroides NRRL B-640 for production of a dextransucrase and its assay (2009), J. Food Biochem., 33, 218-231.
[Vettori 2012] Vettori, M.; Franchetti, S.; Contiero, J. Structural characterization of a new dextran with a low degree of branching produced by Leuconostoc mesenteroides FT045B dextransucrase (2012), Carbohydr. Polym., 88, 1440-1444.
[Siddiqui 2013] Siddiqui, N.N.; Aman, A.; Qader, S.A. Mutational analysis and characterization of dextran synthesizing enzyme from wild and mutant strain of Leuconostoc mesenteroides (2013), Carbohydr. Polym., 91, 209-216.
[Purama 2010] Purama, R.K.; Agrawal, M.; Goyal, A. Stabilization of dextransucrase from Leuconostoc mesenteroides NRRL B-640 (2010), Indian J. Microbiol., 50 Suppl 1, 57-61.
[Nihira 2011] Nihira, T.; Mori, T.; Asakura, M.; Okahata, Y. Kinetic studies of dextransucrase enzyme reactions on a substrate- or enzyme-immobilized 27 MHz quartz crystal microbalance (2011), Langmuir, 27, 2107-2111.
[Kang 2013] Kang, H.K.; Ko, E.A.; Kim, J.H.; Kim, D. Molecular cloning and characterization of active truncated dextransucrase from Leuconostoc mesenteroides B-1299CB4 (2013), Bioprocess Biosyst. Eng., 36, 857-865.
[Diez-Municio 2012] Diez-Municio, M.; Herrero, M.; Jimeno, M.L.; Olano, A.; Moreno, F.J. Efficient synthesis and characterization of lactulosucrose by Leuconostoc mesenteroides B?512F dextransucrase (2012), J. Agric. Food Chem., 60, 10564-10571.
[Zhang 2013] Zhang, H.; Gan, W.; Zhang, Y.; Hu, X. Synthesis of isomalto-oligosaccharides by using recombinant dextransucrase and Hypocrea lixii dextranase (2013), J. Chem. Pharm. Res., 5, 49-57.
[Irague 2013] Irague, R.; Tarquis, L.; Andre, I.; Moulis, C.; Morel, S.; Monsan, P.; Potocki-Veronese, G.; Remaud-Simeon, M. Combinatorial engineering of dextransucrase specificity (2013), PLoS ONE, 8, e77837.
[Ghai 2015] Ghai, K.; Batta, S.; Kocher, G.; Gupta, A. Production, partial purification and kinetic characterization of dextransucrase from Leuconostoc mesenteroides in relation to dextran problem in sugarcane (2015), Sugar Tech., 17, 162-172.
[Florez Guzman 2018] Florez Guzman, G.Y.; Hurtado, G.B.; Ospina, S.A. New dextransucrase purification process of the enzyme produced by Leuconostoc mesenteroides IBUN 91.2.98 based on binding product and dextranase hydrolysis (2018), J. Biotechnol., 265, 8-14 .
[Son 2020] Son, G.; Nguyen, T.T.H.; Park, B.; Kwak, S.; Jin, J.; Kim, Y.M.; Moon, Y.H.; Park, S.; Kim, S.B.; Kim, D. Synthesis and characterization of stevioside having low degree polymerized glucosides using dextransucrase and dextranase (2020), Enzyme Microb. Technol., 132, 109412 .
[Wang 2017] Wang, C.; Zhang, H.B.; Li, M.Q.; Hu, X.Q.; Li, Y. Functional analysis of truncated and site-directed mutagenesis dextransucrases to produce different type dextrans (2017), Enzyme Microb. Technol., 102, 26-34 .
[Nam 2017a] Nam, S.H.; Ko, J.A.; Jun, W.; Wee, Y.J.; Walsh, M.K.; Yang, K.Y.; Choi, J.H.; Eun, J.B.; Choi, J.; Kim, Y.M.; Han, S.; Nguyen, T.T.H.; Kim, D. Enzymatic synthesis of chlorogenic acid glucoside using dextransucrase and its physical and functional properties (2017), Enzyme Microb. Technol., 107, 15-21 .
[Li 2017] Li, Q.P.; Wang, C.; Zhang, H.B.; Hu, X.Q.; Li, R.H.; Hua, J.H. Designing of a novel dextransucrase efficient in synthesizing oligosaccharides (2017), Int. J. Biol. Macromol., 95, 696-703 .
[Nam 2017b] Nam, S.H.; Kim, Y.M.; Walsh, M.K.; Wee, Y.J.; Yang, K.Y.; Ko, J.A.; Han, S.; Thanh Hanh Nguyen, T.; Kim, J.Y.; Kim, D. Synthesis and functional characterization of caffeic acid glucoside using Leuconostoc mesenteroides dextransucrase (2017), J. Agric. Food Chem., 65, 2743-2750 .
[Lan 2020] Lan, W.; Chen, S. Chemical kinetics, thermodynamics and inactivation kinetics of dextransucrase activity by ultrasound treatment (2020), React. Kinet. Mech. Catal., 129, 843-864 .